Organism: Homo sapiens
Type: enzyme
EC: 2.8.2.-
Location: Golgi apparatus membrane; Single-pass type II membrane protein (Probable)
General function: Involved in sulfotransferase activity
Specific function: Catalyzes the transfer of sulfate to position 6 of non- reducing N-acetylglucosamine (GlcNAc) residues and O-linked sugars of mucin-type acceptors. Acts on the non-reducing terminal GlcNAc of short carbohydrate substrates. However, it does not transfer sulfate to longer carbohydrate substrates that have poly-N- acetyllactosamine structures. Has no activity toward keratan. Not involved in generating HEV-expressed ligands for L-selectin. Its substrate specificity may be influenced by its subcellular location
Domains: Sulfotransfer_1 (PF00685)

## Associated metabolites
Poly-N-acetyllactosamine

## Gene Ontology
Component: membrane; organelle membrane; golgi membrane; cell part
Function: sulfotransferase activity; catalytic activity; transferase activity; transferase activity, transferring sulfur-containing groups
Process: metabolic process; primary metabolic process; carbohydrate metabolic process

## References
PMID 15489334, PMID 11017086, PMID 11352640, PMID 12218059, PMID 10491328, PMID 12107080, PMID 12626414, PMID 12855678

Protein: Carbohydrate sulfotransferase 5 (gene CHST5, UniProt Q9GZS9, HMDBP03239, locus 16q22.3); also called GST4-alpha, Galactose/N-acetylglucosamine/N-acetylglucosamine 6-O-sulfotransferase 4-alpha, GlcNAc6ST-3, Gn6st-3, I-GlcNAc6ST, Intestinal GlcNAc-6-sulfotransferase, Intestinal N-acetylglucosamine-6-O-sulfotransferase, N-acetylglucosamine 6-O-sulfotransferase 3, hIGn6ST